Study background
Independent elaboration of steroid hormone signaling pathways in metazoans. Gabriel V. Markov, et al. Proc Natl Acad Sci U S A. 2009 Jul 21;106(29):11913-11918. PMC2715501, Fig. 1

Study background. (A) The ligand exploitation hypothesis. The ancestral receptor, that is supposed to bind estradiol, should have been lost in ecdysozoans, have lost its ligand-binding ability in mollusks, and have undergone ligand diversification through gene duplications in vertebrates. (B) The human steroid signaling pathway. (C) The steroid signaling pathways in ecdysozoans.

Text mining of the figure suggests these Homo sapiens genes: AR, CYP11A1, HSD17B3, HSD17B2, CYP11B1, CYP11B2, HSD17B1, HSD11B2
